TMA16
Organism: Homo sapiens
Identifier: Q96EY4
Protein name: Translation machinery-associated protein 16

Regulation collected from pathway and interaction resources:
1. AR (Androgen receptor) regulates transcription of TMA16 [HTRIdb; PMID 20610535]
2. Binding partners, no direction known: IKBKG [InnateDB, Lit-BM-17; PMID 20098747]; KLHL2 [HuRI, IntAct; PMID 25416956, 31515488, 32296183]

Intercellular roles and location: intracellular